EC 3.6.1.1: inorganic diphosphatase (BRENDA) (part 13 of 17)
Reaction: diphosphate + H2O = 2 phosphate

Subunits (continued):
- hexamer (6 * 19 187, mass spectrometry); Synechocystis sp. [Gomez-Garcia 2007]
- hexamer (6 * 19100, SDS-PAGE); Helicobacter pylori [Oliva 2000]
- hexamer (6 * 19272, amino acid sequence calculation, structure-based phylogenetic tree of diphosphatases, overview); Helicobacter pylori [Wu 2005]
- hexamer (6 * 20000); Helicobacter pylori [Lee 2007]
- hexamer (6 * 20000, (alpha3)2); Escherichia coli [Avaeva 1997]
- hexamer (6 * 20000, SDS-PAGE); Anabaena sp. [Gomez-Garcia 2007]
- hexamer (6 * 20000, homohexameric, 175 amino acid residues per subunit, wild type enzyme); Escherichia coli [Baykov 1995]
- hexamer (6 * 20000, sedimentation equilibrium); Escherichia coli [Josse 1971, Baykov 1999]
- hexamer (6 * 20675, recombinant His-tagged enzyme, mass spectrometry); Helicobacter pylori [Chao 2006]
- hexamer (6 * 22000, SDS-PAGE); Thermoplasma acidophilum [Richter 1992a]
- hexamer (composed of two trimers); Escherichia coli [Vainonen 2002]
- hexamer (dimer of active trimers); Escherichia coli [Vainonen 2005]
- hexamer (dimeric trimer, crystal structure); Pyrococcus horikoshii [Liu 2004b]
- hexamer (native form, composed of two trimers); Escherichia coli [Vainonen 2003]
- hexamer (two trimers, preparation of wild-type trimers by incubation of enzyme in 0.1 M MES-NaOH, pH 5.3, for 20 h at 25°C, and of the mutant K112Q in 0.1 M Na-citrate buffer, pH 4.5, for 20 h at 25°C); Escherichia coli [Rodina 2007a]
- hexamer (wild type); Escherichia coli [Volk 1995]
- homodimer; Arabidopsis thaliana, Ethanoligenens harbinense, Desulfitobacterium hafniense [Grzechowiak 2013, Anashkin 2016]
- homodimer (2 * 21740, calculated from amino acid sequence); Pyrococcus furiosus [Yan 2013]
- homodimer (2 * 22000, SDS-PAGE); Pyrococcus furiosus [Yan 2013]
- homodimer (2 * 34000, SDS-PAGE); Staphylococcus aureus [Gajadeera 2015]
- homodimer (2 * 35000, SDS-PAGE); Methanothrix thermoacetophila [Berger 2012]
- homohexamer (6 * 24500, dimer of trimers, recombinant detagged enzyme, SDS-PAGE); Medicago truncatula [Grzechowiak 2019]
- homohexamer (6 * 25000, crecombinant detagged enzyme, SDS-PAGE); Arabidopsis thaliana [Grzechowiak 2019]
- homohexamer (6 * 27000, SDS-PAGE); Haloferax volcanii [McMillan 2016]
- homotetramer (4 * 18600, calculated from amino acid sequence); Mycoplasma suis [Hoelzle 2010]
- homotetramer (4 * 20000, SDS-PAGE); Mycoplasma suis [Hoelzle 2010]
- monomer (1 * 24000, isozyme sPPase-II, SDS-PAGE, 1 * 24350, isozyme sPPase-II, mass spectrometry); Chlamydomonas reinhardtii [Gomez-Garcia 2006]
- monomer (1 * 26000, SDS-PAGE); Sulfolobus acidocaldarius [Amano 1993]
- monomer (1 * 30000, isozyme sPPase-I, SDS-PAGE, 1 * 29850, isozyme sPPase-I, mass spectrometry); Chlamydomonas reinhardtii [Gomez-Garcia 2006]
- monomer (1 * 42000); Sorghum bicolor [Krishnan 1988]
- monomer (1 * 55000, SDS-PAGE); Spinacia oleracea [Jiang 1997]
- monomer (1 * 60000, SDS-PAGE); Dunaliella salina [Mortain-Bertrand 1996]
- oligomer (x * 20000, SDS-PAGE); Pseudanabaena sp. [Gomez-Garcia 2007]
- tetramer (4 * 17000, SDS-PAGE, 4 * 19365, calculated); Sulfolobus acidocaldarius [Meyer 1995]
- tetramer (4 * 17000-18000, SDS-PAGE); Sulfolobus acidocaldarius [Meyer 1992]
- tetramer (4 * 19365, calculated from sequence); Sulfolobus acidocaldarius [Schaefer 1996]
- tetramer (4 * 20000, SDS-PAGE); Acidithiobacillus thiooxidans [Tominaga 1977]
- tetramer (4 * 21000, SDS-PAGE); Sulfolobus acidocaldarius [Wakagi 1992]
- tetramer (4 * 25000, gel filtration, dimeric form also active); Methanothermobacter thermautotrophicus [van Alebeek 1994]
- tetramer (4 * 32500, SDS-PAGE); Enterococcus faecalis [Lahti 1981]
- tetramer (4 * 33500, SDS-PAGE, 4 * 33494, sequence calculation); Arabidopsis thaliana [May 2011]
- trimer (3 * 34000, trimer when active); Bacillus subtilis [Kuhn 1998]
- trimer (dissociated variant, SDS-PAGE); Escherichia coli [Baykov 1995, Volk 1995]

Molecular weight:
- the enzyme is ellipsoidal with an axial ratio of 3.37, which increases in absence of divalent cation to 3.94, analytical ultracentrifugation; Streptococcus gordonii [Ilias 2006]
- 100000 Da (gel filtration); Rubrivivax gelatinosus, Rhodopseudomonas palustris, Rhodospirillum rubrum, Methanothermobacter thermautotrophicus, Gossypium hirsutum [Klemme 1971, van Alebeek 1994, Beknazarov 2007]
- 103000 Da (SDS-PAGE); Helicobacter pylori [Oliva 2000]
- 105000 Da (gel filtration); Aquifex aeolicus [Hoe 2001]
- 110000 Da (gel filtration); Synechocystis sp., Thermoplasma acidophilum [Gomez-Garcia 2007, Richter 1992a]
- 114000 Da (native PAGE); Anabaena sp. [Gomez-Garcia 2007]
- 120000 Da (native PAGE); Synechocystis sp. [Gomez-Garcia 2007]
- 120000 Da (recombinant wild-type enzyme, gel filtration); Arabidopsis thaliana [May 2011]
- 120000 Da (sedimentation equilibrium); Escherichia coli [Josse 1971]
- 121000 Da (recombinant His-tagged enzyme, gel filtration); Helicobacter pylori [Chao 2006]
- 122000 Da (ultracentrifuge method); Geobacillus stearothermophilus [Hachimori 1975]
- 128000 Da (SDS-PAGE); Enterococcus faecalis [Lahti 1981]
- 132000 Da (gel filtration); Arabidopsis thaliana [Grzechowiak 2019]
- 138000 Da (gel filtration); Medicago truncatula [Grzechowiak 2019]
- 17000 Da (4 * 17000, SDS-PAGE, 4 * 19365, calculated); Sulfolobus acidocaldarius [Meyer 1995]
- 18600 Da (4 * 18600, calculated from amino acid sequence); Mycoplasma suis [Hoelzle 2010]
- 19100 Da (6 * 19100, SDS-PAGE); Helicobacter pylori [Oliva 2000]
- 19272 Da (6 * 19272, amino acid sequence calculation, structure-based phylogenetic tree of diphosphatases, overview); Helicobacter pylori [Wu 2005]
- 19365 Da (4 * 17000, SDS-PAGE, 4 * 19365, calculated); Sulfolobus acidocaldarius [Meyer 1995]
- 19365 Da (4 * 19365, calculated from sequence); Sulfolobus acidocaldarius [Schaefer 1996]
- 19365 Da (x * 19365, calculated); Sulfolobus acidocaldarius [Hansen 1999]
- 19435 Da (x * 19435, calculated); Sulfolobus sp. [Wakagi 1998]
- 20000 Da (12 * 20000); Blastochloris viridis [Gomez-Garcia 2007]
- 20000 Da (2 * 20000, SDS-PAGE); Homo sapiens [Thuillier 1978]
- 20000 Da (4 * 20000, SDS-PAGE); Acidithiobacillus thiooxidans, Mycoplasma suis [Tominaga 1977, Hoelzle 2010]
- 20000 Da (6 * 20000); Helicobacter pylori [Lee 2007]
- 20000 Da (6 * 20000, (alpha3)2); Escherichia coli [Avaeva 1997]
- 20000 Da (6 * 20000, SDS-PAGE); Anabaena sp. [Gomez-Garcia 2007]
- 20000 Da (6 * 20000, homohexameric, 175 amino acid residues per subunit, wild type enzyme); Escherichia coli [Baykov 1995]
- 20000 Da (6 * 20000, sedimentation equilibrium); Escherichia coli [Josse 1971, Baykov 1999]
- 20000 Da (x * 20000, SDS-PAGE); Pseudanabaena sp. [Gomez-Garcia 2007]
- 20000 Da (x * 20000, calculated from amino acid sequence); Escherichia coli [Kohn 2012]
- 20675 Da (6 * 20675, recombinant His-tagged enzyme, mass spectrometry); Helicobacter pylori [Chao 2006]
- 20833 Da (x * 24500, recombinant enzyme, SDS-PAGE, x * 20833, amino acid sequence calculation); Pyrococcus horikoshii [Jeon 2005]
- 20850 Da (x * 20850, calculated from amino acid sequence); Thermococcus thioreducens [Hughes 2012]
- 21000 Da (4 * 21000, SDS-PAGE); Sulfolobus acidocaldarius [Wakagi 1992]
- 21000 Da (x * 21000, SDS-PAGE); Thermococcus thioreducens [Hughes 2012]
- 21740 Da (2 * 21740, calculated from amino acid sequence); Pyrococcus furiosus [Yan 2013]
- 22000 Da (2 * 22000, SDS-PAGE); Pyrococcus furiosus [Yan 2013]
- 22000 Da (6 * 22000, SDS-PAGE); Thermoplasma acidophilum [Richter 1992a]
- 24000 Da (1 * 24000, isozyme sPPase-II, SDS-PAGE, 1 * 24350, isozyme sPPase-II, mass spectrometry); Chlamydomonas reinhardtii [Gomez-Garcia 2006]
- 24000 Da (amino acid sequence); Solanum tuberosum [Du Jardin 1995]
- 240000 Da (native PAGE); Blastochloris viridis [Gomez-Garcia 2007]
- 24350 Da (1 * 24000, isozyme sPPase-II, SDS-PAGE, 1 * 24350, isozyme sPPase-II, mass spectrometry); Chlamydomonas reinhardtii [Gomez-Garcia 2006]
- 24400 Da (x * 24400, p26.1a, SDS-PAGE, x * 26500, p26.1b, SDS-PAGE); Papaver rhoeas [de Graaf 2006]
- 24484 Da (x * 24484, isozyme PPa1, DNA sequence calculation, x * 24576, isozyme PPa4, DNA sequence calculation); Arabidopsis thaliana [Navarro-De la Sancha 2007]
- 24500 Da (x * 24500, recombinant enzyme, SDS-PAGE, x * 20833, amino acid sequence calculation); Pyrococcus horikoshii [Jeon 2005]
- 24576 Da (x * 24484, isozyme PPa1, DNA sequence calculation, x * 24576, isozyme PPa4, DNA sequence calculation); Arabidopsis thaliana [Navarro-De la Sancha 2007]
- 25000 Da (2 * 25000, SDS-PAGE); Hypophthalmichthys nobilis [Gao 2008]
- 25000 Da (4 * 25000, gel filtration, dimeric form also active); Methanothermobacter thermautotrophicus [van Alebeek 1994]
- 26000 Da (1 * 26000, SDS-PAGE); Sulfolobus acidocaldarius [Amano 1993]
- 26500 Da (x * 24400, p26.1a, SDS-PAGE, x * 26500, p26.1b, SDS-PAGE); Papaver rhoeas [de Graaf 2006]
- 27000 Da (1 x * 27000 + 1 * 57000, recombinant mutant I259V, native PAGE in absence of Mn2+, 1 * 32000 + 1 x 62000, recombinant wild-type enzyme, native PAGE in absence of Mn2+); Streptococcus gordonii [Ilias 2011]
- 28000 Da (gel filtration); Aranda Christine [Ho 1985]
- 28000-32000 Da (gel filtration and native PAGE); Chlamydomonas reinhardtii [Gomez-Garcia 2006]
- 28900 Da (calculated from predicted amino acid sequence); Leishmania major [Gomez-Garcia 2004]
- 29728 Da (mass spectrometry); Thermotoga maritima [Zhang 2003]
- 29850 Da (1 * 30000, isozyme sPPase-I, SDS-PAGE, 1 * 29850, isozyme sPPase-I, mass spectrometry); Chlamydomonas reinhardtii [Gomez-Garcia 2006]
- 30000 Da (1 * 30000, isozyme sPPase-I, SDS-PAGE, 1 * 29850, isozyme sPPase-I, mass spectrometry); Chlamydomonas reinhardtii [Gomez-Garcia 2006]
- 30000 Da (SDS-PAGE); Leishmania major [Gomez-Garcia 2004]
- 32000 Da (1 x * 27000 + 1 * 57000, recombinant mutant I259V, native PAGE in absence of Mn2+, 1 * 32000 + 1 x 62000, recombinant wild-type enzyme, native PAGE in absence of Mn2+); Streptococcus gordonii [Ilias 2011]
- 32000 Da (2 * 32000, SDS-PAGE); Rhodopseudomonas palustris [Schwarm 1986]
- 32000 Da (x * 32000, calculated from amino acid sequence); Sus scrofa, Homo sapiens, Mus musculus, Bos taurus [Yi 2012]
- 32042 Da (2 * 32042, amino acid sequence); Saccharomyces cerevisiae [Cooperman 1982, Cohen 1978]
- 32500 Da (4 * 32500, SDS-PAGE); Enterococcus faecalis [Lahti 1981]
- 33000 Da (2 * 33000, SDS-PAGE); Sus scrofa, Bos taurus [Hachimori 1983, Hiraishi 1997]
- 33000 Da (x * 33000, recombinant enzyme, SDS-PAGE); Rattus norvegicus [Panda 2007b]
- 33000-37000 Da (gel filtration and native PAGE); Chlamydomonas reinhardtii [Gomez-Garcia 2006]
- 33407 Da (2 * 33407, mass spectrometry); Streptococcus gordonii [Ilias 2006]
- 33494 Da (4 * 33500, SDS-PAGE, 4 * 33494, sequence calculation); Arabidopsis thaliana [May 2011]
- 33500 Da (4 * 33500, SDS-PAGE, 4 * 33494, sequence calculation); Arabidopsis thaliana [May 2011]
- 34000 Da (2 * 34000, SDS-PAGE); Staphylococcus aureus [Gajadeera 2015]
- 34000 Da (mass spectrometry); Bacillus subtilis [Kuhn 1998]
- 34000 Da (x * 34000, SDS-PAGE); Shewanella sp. [Ginting 2014a]
- 35000 Da (2 * 35000); Saccharomyces cerevisiae [Butler 1971]
- 35000 Da (2 * 35000, SDS-PAGE); Oryctolagus cuniculus, Methanothrix thermoacetophila [Morita 1978, Berger 2012]
- 35000 Da (gel filtration); Sulfolobus acidocaldarius [Amano 1993]
- 36000 Da (SDS-PAGE); Bacillus subtilis [Kuhn 1998]
- 36000 Da (x * 36000, SDS-PAGE); Gallus gallus [Tezuka 2015]
- 37000 Da (x * 37000, SDS-PAGE); Thermococcus onnurineus [Lee 2009b]
- 38000 Da (gel filtration); Saccharum officinarum [Pwee 1995]
- 41000 Da (amino acid sequence); Desulfovibrio desulfuricans [Ware 1971]
- 42000 Da (gel filtration); Homo sapiens [Thuillier 1978]
- 42000 Da (gel filtration, SDS-PAGE); Sorghum bicolor [Krishnan 1988]
- 43000 Da (ultracentrifuge method); Desulfovibrio desulfuricans [Ware 1971]
- 45000 Da (x * 45000, His-tagged enzyme, SDS-PAGE); Trypanosoma cruzi [Galizzi 2013]
- 47900 Da (x * 47900, calculated from amino acid sequence); Trypanosoma cruzi [Galizzi 2013]
- 50000 Da (gel filtration); Hypophthalmichthys nobilis [Gao 2008]
- 50000 Da (recombinant mutant I259D, native PAGE, in absence of Mn2+); Streptococcus gordonii [Ilias 2011]
- 55000 Da (gel filtration, SDS-PAGE, amino acid sequence); Spinacia oleracea [Jiang 1997]
- 56000 Da (ultracentrifuge method); Bos taurus [Hiraishi 1997]
- 57000 Da (1 x * 27000 + 1 * 57000, recombinant mutant I259V, native PAGE in absence of Mn2+, 1 * 32000 + 1 x 62000, recombinant wild-type enzyme, native PAGE in absence of Mn2+); Streptococcus gordonii [Ilias 2011]
- 60000 Da (SDS-PAGE); Dunaliella salina [Mortain-Bertrand 1996]
- 60000 Da (gel filtration); Cereibacter sphaeroides, Rhodobacter capsulatus [Klemme 1971]
- 60000 Da (recombinant mutant I260D, native PAGE, in presence or absence of Mn2+); Streptococcus gordonii [Ilias 2011]
- 60000 Da (recombinant mutants I260E and I259E, native PAGE, in absence of Mn2+); Streptococcus gordonii [Ilias 2011]
- 60800 Da (gel filtration); Aspergillus oryzae [Gold 1973]
- 61000 Da (gel filtration); Rattus norvegicus [Yoshida 1982]
- 61000 Da (recombinant mutant I260V, native PAGE, in absence of Mn2+); Streptococcus gordonii [Ilias 2011]
- 62000 Da (gel filtration); Sus scrofa [Hachimori 1983]
- 62000 Da (recombinant mutant I260E, native PAGE, in presence of Mn2+); Streptococcus gordonii [Ilias 2011]
- 63000-70000 Da (gel filtration); Saccharomyces cerevisiae [Yano 1975]
- 63000-71000 Da (sedimentation equilibrium); Saccharomyces cerevisiae [Butler 1971]
- 64000 Da (recombinant mutant I260V, native PAGE, in presence of Mn2+); Streptococcus gordonii [Ilias 2011]
- 64080 Da; Saccharomyces cerevisiae [Cohen 1978]
- 64080 Da (amino acid sequence); Saccharomyces cerevisiae [Cooperman 1982]
- 64500 Da; Rhodopseudomonas palustris [Schwarm 1986]
- 65000-70000 Da (gel filtration); Enterococcus faecium [Starr 1972]
- 65500 Da (gel filtration); Rhodopseudomonas palustris [Schwarm 1986]
- 66000 Da (gel filtration); Sus scrofa [Felix 1975]
- 67000 Da (gel filtration); Oryctolagus cuniculus [Morita 1978]
- 67000 Da (native PAGE and analytical ultracentrifugation); Streptococcus gordonii [Ilias 2006]
- 68000 Da; Saccharomyces cerevisiae [Bunick 1974]
- 70000 Da (2 * 70000, SDS-PAGE); Geobacillus stearothermophilus [Hachimori 1975]
- 70000 Da (PAGE); Sulfolobus acidocaldarius [Meyer 1992]
- 71000 Da (gel filtration); Sulfolobus acidocaldarius [Meyer 1995]
- 71400 Da (gel filtration); Methanothrix thermoacetophila [Berger 2012]
- 78000 Da (recombinant wild-type enzyme, native PAGE, in presence of Mn2+); Streptococcus gordonii [Ilias 2011]
- 80000 Da (gel filtration); Sulfolobus acidocaldarius, Mycoplasma suis [Wakagi 1992, Hoelzle 2010]
- 81000 Da; Vigna radiata [Van 2005]
- 88000 Da (SDS-PAGE); Acidithiobacillus thiooxidans [Tominaga 1977]

References:
[Gold 1973] Gold, E.W.; Veitch, F.P. Studies on a pyrophosphatase and glucose-6-phosphatase from Aspergillus oryzae (1973), Biochim. Biophys. Acta, 327, 166-175.
[Krishnan 1988] Krishnan, V.A.; Gnanam, A. Properties and regulation of Mg2+-dependent chloroplast inorganic pyrophosphatase from Sorghum vulgare leaves (1988), Arch. Biochem. Biophys., 260, 277-284.
[Schwarm 1986] Schwarm, H.M.; Vigenschow, H.; Knobloch, K. Purification and properties of a soluble inorganic pyrophosphatase from Rhodopseudomonas palustris (1986), Biol. Chem. Hoppe-Seyler, 367, 119-126.
[Ho 1985] Ho, K.K.; Khos, K.L. Alkaline inorganic pyrophosphatase from orchid leaves (1985), Phytochemistry, 24, 2529-2532.
[Hachimori 1983] Hachimori, A.; Fujii, T.; Ohki, K.; IIisuka, E. Purification and properties of inorganic pyrophosphatase from porcine brain (1983), J. Biochem., 93, 257-264.
[Cooperman 1982] Cooperman, B.S. The mechanism of action of yeast inorganic pyrophosphatase (1982), Methods Enzymol., 87, 526-548.
[Yoshida 1982] Yoshida, C.; Shah, H.; Weinhouse, S. Purification and properties of inorganic pyrophosphatase of rat liver and hepatoma 3924A (1982), Cancer Res., 42, 3526-3531.
[Lahti 1981] Lahti, R.; Niemi, T. Purification and some properties of inorganic pyrophosphatase from Streptococcus faecalis (1981), J. Biochem., 90, 79-85.
[Thuillier 1978] Thuillier, L. Purification and kinetic properties of human erythrocyte Mg2+-dependent inorganic pyrophosphatase (1978), Biochim. Biophys. Acta, 524, 198-206.
[Morita 1978] Morita, J.; Yasui, T. Purification and some properties of a neutral muscle pyrophosphatase (1978), J. Biochem., 83, 719-726.
[Tominaga 1977] Tominaga, N.; Mori, T. Purification and characterization of inorganic pyrophosphatase from Thiobacillus thiooxidans (1977), J. Biochem., 81, 477-483.
[Yano 1975] Yano, Y.; Irie, M. Renaturation of yeast inorganic pyrophosphatase denatured in urea and guanidine hydrochloride (1975), J. Biochem., 78, 1001-1011.
[Hachimori 1975] Hachimori, A.; Takeda, A.; Kaibuchi, M.; Ohkawara, N.; Samejima, T. Purification and characterization of inorganic pyrophosphatase from Bacillus stearothermophilus (1975), J. Biochem., 77, 1177-1183.
[Felix 1975] Felix, R.; Fleisch, H. Properties of inorganic pyrophosphatase of pig scapula cartilage (1975), Biochem. J., 147, 111-118.
[Klemme 1971] Klemme, J.H.; Klemme, B.; Gest, H. Catalytic properties and regulatory diversity of inorganic pyrophosphatases from photosynthetic bacteria (1971), J. Bacteriol., 108, 1122-1128.
[Bunick 1974] Bunick, G.; McKenna, G.P.; Colton, R.; Voet, D. The x-ray structure of yeast inorganic pyrophosphatase. Crystal properties (1974), J. Biol. Chem., 249, 4647-4649.
[Josse 1971] Josse, J.; Wong, S.C.K. Inorganic Pyrophosphatase of Escherichia coli (1971), The Enzymes, 3rd Ed. (Boyer, P. D. , ed. ), 4, 499-527.
[Butler 1971] Butler, L.G. Yeast and other inorganic pyrophosphatases (1971), The Enzymes, 3rd Ed. (Boyer, P. D. , ed. ), 4, 529-541.
[Starr 1972] Starr, P.R.; Oginski, E.L. Inorganic pyrophosphatase of Streptococcus faecium F24 (1972), Can. J. Microbiol., 18, 183-192.
[Ware 1971] Ware, D.A.; Postgate, J.R. Physiological and chemical properties of a reductant-activated inorganic pyrophosphatase from Desulfovibrio desulfuricans (1971), J. Gen. Microbiol., 67, 145-160.
[Cohen 1978] Cohen, S.A.; Sterner, R.; Keim, P.S.; Heinrickson, R.L. Covalent structural analysis of yeast inorganic pyrophosphatase (1978), J. Biol. Chem., 253, 889.
[Oliva 2000] Oliva, G.; Romero, I.; Ayala, G.; Barrios-Jacobo, I.; Celis, H. Characterization of the inorganic pyrophosphatase from the pathogenic bacterium Heliobacter pylori (2000), Arch. Microbiol., 174, 104-110.
[Baykov 1999] Baykov, A.A.; Hyytiไ, T.; Turkina, M.V.; Efimova, I.S.; Kasho, V.N.; Goldman, A.; Cooperman, B.S.; Lahti, R. Functional characterization of Escherichia coli inorganic pyrophosphatase in zwitterionic buffers (1999), Eur. J. Biochem., 260, 308-317.
[Kuhn 1998] Kuhn, N.J.; Ward, S. Purification, properties, and multiple forma of a manganese-activated inorganic pyrophosphatase from Bacillus subtilis (1998), Arch. Biochem. Biophys., 354, 47-56.
[Baykov 1995] Baykov, A.A.; Dudarenkov, V.Y.; Käpylä, J.; Salminen, T.; Hyytiä, T.; Kasho, V.N.; Husgafvel, S.; Cooperman, B.S.; Goldman, A.; Lahti, R. Dissociation of hexameric Escherichia coli inorganic pyrophosphatase into trimers on His-136 -> Gln or His-140 -> substitution and its effect on enzyme catalytic activities (1995), J. Biol. Chem., 270, 30804-30812.
[Avaeva 1997] Avaeva, S.; Kurilova, S.; Nazarova, T.; Rodina, E.; Vorobyeva, N.; Sklyankina, V.; Grigorjeva, O.; Harutyunyan, E.; Oganessyan, V.; Wilson, K.; Dauter, Z.; Huber, R.; Mather, T. Crystal structure of Escherichia coli inorganic pyrophosphatase complexed with SO42- (1997), FEBS Lett., 410, 502-508.
[Jiang 1997] Jiang, S.S.; Fan, L.L.; Yang, S.J.; Kuo, S.Y.; Pan, R.L. Purification and characterization of thylakoid membrane-bound inorganic pyrophosphatase from Spinacia oleracea L. (1997), Arch. Biochem. Biophys., 346, 105-112.
[Hiraishi 1997] Hiraishi, H.; Ohmagari, T.; Otsuka, Y.; Yokoi, F.; Kumon, A. Purification and characterization of hepatic inorganic pyrophosphatase hydrolysing imidodiphosphate (1997), Arch. Biochem. Biophys., 341, 153-159.
[Mortain-Bertrand 1996] Mortain-Bertrand, A.; Amrani, A.; Davail, S.; Rey, P.; Suire, C.; Lamant, A. Purification and characterization of the plastidial inorganic pyrophosphatase from Dunaliella salina (1996), Plant Physiol. Biochem., 34, 343-352.
[Volk 1995] Volk, S.E.; Dudarenkov, V.Y.; Käpylä, J.; Kasho, V.N.; Voloshina, O. A.; Salminen, T.; Goldman, A.; Lahti, R.; Baykov, A.A.; Cooperman, B.S. Effect of E20D substitution in the active site of Escherichia coli inorganic pyrophosphatase in its quaternary structure and catalytic properties (1995), Biochemistry, 35, 4662-4669.
[Du Jardin 1995] Du Jardin, P.; Rojas-Beltran, J.; Gebhardt, C.; Brasseur, R. Molecular cloning and characterization of a soluble inorganic pyrophosphatase in potato (1995), Plant Physiol., 109, 853-860.
[Pwee 1995] Pwee, K.H.; Ho, K.K. Identification and characterization of two isoforms of soluble alkaline inorganic pyrophosphatase from sugar cane leaves (1995), Plant Physiol. Biochem., 33, 39-46.
[van Alebeek 1994] van Alebeek, G.J.W.; Keltjens, J.T.; van der Drift, C. Purification and characterization of inorganic pyrophosphatase from Methanobacterium thermoautotrophicum (strain H) (1994), Biochim. Biophys. Acta, 1206, 231-239.
[Wakagi 1992] Wakagi, T.; Lee, C.H.; Oshima, T. An extemely stable inorganic pyrophosphatase purified from the cytosol of a thermoacidophilic archaebacterium, Sulfolobus acidcaldarius strain 7 (1992), Biochim. Biophys. Acta, 1120, 289-296.
[Vainonen 2003] Vainonen, Y.P.; Vorobyeva, N.N.; Kurilova, S.A.; Nazarova, T.I.; Rodina, E.V.; Avaeva, S.M. Active dimeric form of inorganic pyrophosphatase from Escherichia coli (2003), Biochemistry, 68, 1195-1199.
[Gomez-Garcia 2004] Gomez-Garcia, M.R.; Ruiz-Perez, L.M.; Gonzalez-Pacanowska, D.; Serrano, A. A novel calcium-dependent soluble inorganic pyrophosphatase from the trypanosomatid Leishmania major (2004), FEBS Lett., 560, 158-166.
[Hoe 2001] Hoe, H.S.; Kim, H.K.; Kwon, S.T. Expression in Escherichia coli of the thermostable inorganic pyrophosphatase from the Aquifex aeolicus and purification and characterization of the recombinant enzyme (2001), Protein Expr. Purif., 23, 242-248.
[Vainonen 2002] Vainonen, Y.P.; Kurilova, S.A.; Avaeva, S.M. Hexameric, trimeric, dimeric, and monomeric forms of inorganic pyrophosphatase from Escherichia coli (2002), Russ. J. Bioorg. Chem., 28, 385-391.
[Wu 2005] Wu, C.A.; Lokanath, N.K.; Kim, D.Y.; Park, H.J.; Hwang, H.Y.; Kim, S.T.; Suh, S.W.; Kim, K.K. Structure of inorganic pyrophosphatase from Helicobacter pylori (2005), Acta Crystallogr. Sect. D, D61, 1459-1464.
[Jeon 2005] Jeon, S.J.; Ishikawa, K. Characterization of the family I inorganic pyrophosphatase from Pyrococcus horikoshii OT3 (2005), Archaea, 1, 385-389.
[Gomez-Garcia 2006] Gomez-Garcia, M.R.; Losada, M.; Serrano, A. A novel subfamily of monomeric inorganic pyrophosphatases in photosynthetic eukaryotes (2006), Biochem. J., 395, 211-221.
[Vainonen 2005] Vainonen, J.P.; Vorobyeva, N.N.; Rodina, E.V.; Nazarova, T.I.; Kurilova, S.A.; Skoblov, J.S.; Avaeva, S.M. Metal-free PPi activates hydrolysis of MgPPi by an Escherichia coli inorganic pyrophosphatase (2005), Biochemistry (Moscow), 70, 69-78.
[Van 2005] Van, R.C.; Pan, Y.J.; Hsu, S.H.; Huang, Y.T.; Hsiao, Y.Y.; Pan, R.L. Role of transmembrane segment 5 of the plant vacuolar H+-pyrophosphatase (2005), Biochim. Biophys. Acta, 1709, 84-94.
[Ilias 2006] Ilias, M.; Young, T.W. Streptococcus gordonii soluble inorganic pyrophosphatase: An important role for the interdomain region in enzyme activity (2006), Biochim. Biophys. Acta, 1764, 1299-1306.
[Liu 2004b] Liu, B.; Bartlam, M.; Gao, R.; Zhou, W.; Pang, H.; Liu, Y.; Feng, Y.; Rao, Z. Crystal structure of the hyperthermophilic inorganic pyrophosphatase from the archaeon Pyrococcus horikoshii (2004), Biophys. J., 86, 420-427.
[Meyer 1995] Meyer, W.; Moll, R.; Kath, T.; Schäfer, G. Purification, cloning, and sequencing of archaebacterial pyrophosphatase from the extreme thermoacidophile Sulfolobus acidocaldarius (1995), Arch. Biochem. Biophys., 319, 149-156.
[Hansen 1999] Hansen, T.; Urbanke, C.; Leppänen, V.M.; Goldman, A.; Brandenburg, K.; Schäfer, G. The extreme thermostable pyrophosphatase from Sulfolobus acidocaldarius: enzymatic and comparative biophysical characterization (1999), Arch. Biochem. Biophys., 363, 135-147.
[Schaefer 1996] Schaefer, T.; Boenisch, H.; Kardinahl, S.; Schmidt, C.; Schaefer, G. Three extremely thermostable proteins from Sulfolobuc and a reappraisal of the 'traffic rules' (1996), Biol. Chem., 377, 505-512.
[Wakagi 1998] Wakagi, T.; Oshima, T.; Imamura, H.; Matsuzawa, H. Cloning of the gene for inorganic pyrophosphatase from a thermoacidophilic archaeon, Sulfolobus sp. strain 7, and overproduction of the enzyme by coexpression of tRNA for arginine rare codon. (1998), Biosci. Biotechnol. Biochem., 62, 2408-2414.
[Meyer 1992] Meyer, W.; Schäfer, G. Characterization and purification of a membrane-bound archaebacterial pyrophosphatase from Sulfolobus acidocaldarius (1992), Eur. J. Biochem., 207, 741-746.
[Beknazarov 2007] Beknazarov, B.O.; Valikhanov, M.N. Properties of cotton inorganic pyrophosphatase (2007), Appl. Biochem. Microbiol., 43, 153-158.
[Lee 2007] Lee, M.J.; Huang, H.; Lin, W.; Yang, R.R.; Liu, C.L.; Huang, C.Y. Activation of Helicobacter pylori inorganic pyrophosphatase and the importance of Cys16 in thermostability, enzyme activation and quaternary structure (2007), Arch. Microbiol., 188, 473-482.
[Rodina 2007a] Rodina, E.V.; Vorobyeva, N.N.; Kurilova, S.A.; Sitnik, T.S.; Nazarova, T.I. ATP as effector of inorganic pyrophosphatase of Escherichia coli. The role of residue Lys112 in binding effectors (2007), Biochemistry (Moscow), 72, 100-108.
[Gomez-Garcia 2007] Gomez-Garcia, M.R.; Losada, M.; Serrano, A. Comparative biochemical and functional studies of family I soluble inorganic pyrophosphatases from photosynthetic bacteria (2007), FEBS J., 274, 3948-3959.
[Panda 2007b] Panda, H.; Pandey, R.S.; Debata, P.R.; Supakar, P.C. Cloning, expression, and functional analysis of rat liver cytosolic inorganic pyrophosphatase gene and characterization of its functional promoter (2007), Gene Expr., 14, 13-22.
[Gao 2008] Gao, R.; Xue, C.; Yuan, L.; Zhang, J.; Li, Z.; Xue, Y.; Feng, H. Purification and characterization of pyrophosphatase from bighead carp (Aristichthys nobilis) (2008), Lebensm. Wiss. Technol., 41, 254-261.
[de Graaf 2006] de Graaf, B.H.; Rudd, J.J.; Wheeler, M.J.; Perry, R.M.; Bell, E.M.; Osman, K.; Franklin, F.C.; Franklin-Tong, V.E. Self-incompatibility in Papaver targets soluble inorganic pyrophosphatases in pollen (2006), Nature, 444, 490-493.
[Navarro-De la Sancha 2007] Navarro-De la Sancha, E.; Coello-Coutino, M.P.; Valencia-Turcotte, L.G.; Hernandez-Dominguez, E.E.; Trejo-Yepes, G.; Rodriguez-Sotres, R. Characterization of two soluble inorganic pyrophosphatases from Arabidopsis thaliana (2007), Plant Sci., 172, 796-807.
[Chao 2006] Chao, T.; Huang, H.; Tsai, J.; Huang, C.; Sun, Y. Kinetic and structural properties of inorganic pyrophosphatase from the pathogenic bacterium Helicobacter pylori (2006), Proteins, 65, 670-680.
[Hoelzle 2010] Hoelzle, K.; Peter, S.; Sidler, M.; Kramer, M.M.; Wittenbrink, M.M.; Felder, K.M.; Hoelzle, L.E. Inorganic pyrophosphatase in uncultivable hemotrophic mycoplasmas: identification and properties of the enzyme from Mycoplasma suis (2010), BMC Microbiol., 10, 194.
[Lee 2009b] Lee, H.S.; Kim, Y.J.; Lee, J.H.; Kang, S.G. Identification and characterization of inorganic pyrophosphatase and PAP phosphatase from Thermococcus onnurineus NA1 (2009), J. Bacteriol., 191, 3415-3419.
[May 2011] May, A.; Berger, S.; Hertel, T.; Koeck, M. The Arabidopsis thaliana phosphate starvation responsive gene AtPPsPase1 encodes a novel type of inorganic pyrophosphatase (2011), Biochim. Biophys. Acta, 1810, 178-185.
[Amano 1993] Amano, T.; Wakagi, T.; Oshima, T. An ecto-enzyme from Sulfolobus acidocaldarius strain 7 which catalyzes hydrolysis of inorganic pyrophosphate, ATP, and ADP: purification and characterization (1993), J. Biochem., 114, 329-333.
[Ilias 2011] Ilias, M.; White, S.A.; Young, T.W. Isoleucine 259 and isoleucine 260 residues in Streptococcus gordonii soluble inorganic pyrophosphatase play an important role in enzyme activity (2011), J. Biosci. Bioeng., 112, 8-13.
[Berger 2012] Berger, S.; Welte, C.; Deppenmeier, U. Acetate activation in Methanosaeta thermophila: characterization of the key enzymes pyrophosphatase and acetyl-CoA synthetase (2012), Archaea, 2012, 315153.
[Richter 1992a] Richter, O.M.; Schäfer, G. Purification and enzymic characterization of the cytoplasmic pyrophosphatase from the thermoacidophilic archaebacterium Thermoplasma acidophilum (1992), Eur. J. Biochem., 209, 343-349.
[Hughes 2012] Hughes, R.C.; Coates, L.; Blakeley, M.P.; Tomanicek, S.J.; Langan, P.; Kovalevsky, A.Y.; Garcia-Ruiz, J.M.; Ng, J.D. Inorganic pyrophosphatase crystals from Thermococcus thioreducens for X-ray and neutron diffraction (2012), Acta Crystallogr. Sect. F, 68, 1482-1487.
[Grzechowiak 2013] Grzechowiak, M.; Sikorski, M.; Jaskolski, M. Inorganic pyrophosphatase (PPase) from a higher plant (2013), Biotechnologia, 94, 35-37.
[Yan 2013] Yan, X.; Dong, Q.; Zheng, M.; Yang, Z. Characterization of a family I-liked alkaline-resistant inorganic pyrophosphatase from the hyperthermophilic archaeon Pyrococcus furiosus for rapid determination of sugar nucleotidyltransferase at high temperature (2013), J. Mol. Catal. B, 98, 15-20.
[Gajadeera 2015] Gajadeera, C.S.; Zhang, X.; Wei, Y.; Tsodikov, O.V. Structure of inorganic pyrophosphatase from Staphylococcus aureus reveals conformational flexibility of the active site (2015), J. Struct. Biol., 189, 81-86.
[Tezuka 2015] Tezuka, Y.; Herai, N.; Inomata, Y.; Kagami, K.; Yamauchi, J.; Nishigori, H.; Sanbe, A. Upregulation of inorganic pyrophosphatase 1 as a JNK phosphatase in hypothyroid embryonic chick cerebellum (2015), Life Sci., 128, 94-100.
[Galizzi 2013] Galizzi, M.; Bustamante, J.M.; Fang, J.; Miranda, K.; Soares Medeiros, L.C.; Tarleton, R.L.; Docampo, R. Evidence for the role of vacuolar soluble pyrophosphatase and inorganic polyphosphate in Trypanosoma cruzi persistence (2013), Mol. Microbiol., 90, 699-715.
[Yi 2012] Yi, Y.J.; Sutovsky, M.; Kennedy, C.; Sutovsky, P. Identification of the inorganic pyrophosphate metabolizing, ATP substituting pathway in mammalian spermatozoa (2012), PLoS ONE, 7, e34524.
[Kohn 2012] Kohn, G.; Delvaux, D.; Lakaye, B.; Servais, A.C.; Scholer, G.; Fillet, M.; Elias, B.; Derochette, J.M.; Crommen, J.; Wins, P.; Bettendorff, L. High inorganic triphosphatase activities in bacteria and mammalian cells: identification of the enzymes involved (2012), PLoS ONE, 7, e43879.
[Ginting 2014a] Ginting, E.L.; Iwasaki, S.; Maeganeku, C.; Motoshima, H.; Watanabe, K. Expression, purification, and characterization of cold-adapted inorganic pyrophosphatase from psychrophilic Shewanella sp. AS-11 (2014), Prep. Biochem. Biotechnol., 44, 480-492.
[Zhang 2003] Zhang, J.; Zhang, Y.; Inouye, M. Thermotoga maritima MazG protein has both nucleoside triphosphate pyrophosphohydrolase and pyrophosphatase activities (2003), J. Biol. Chem., 278, 21408-21414 .
[McMillan 2016] McMillan, L.J.; Hepowit, N.L.; Maupin-Furlow, J.A. Archaeal inorganic pyrophosphatase displays robust activity under high-salt conditions and in organic solvents (2016), Appl. Environ. Microbiol., 82, 538-548 .
[Anashkin 2016] Anashkin, V.A.; Salminen, A.; Vorobjeva, N.N.; Lahti, R.; Baykov, A.A. An asparagine residue mediates intramolecular communication in nucleotide-regulated pyrophosphatase (2016), Biochem. J., 473, 2097-2107 .
[Grzechowiak 2019] Grzechowiak, M.; Ruszkowski, M.; Sliwiak, J.; Szpotkowski, K.; Sikorski, M.; Jaskolski, M. Crystal structures of plant inorganic pyrophosphatase, an enzyme with a moonlighting autoproteolytic activity (2019), Biochem. J., 476, 2297-2319 .